Acute Confusional Senile Dementia
Organism: Homo sapiens
Source: DisGeNet, disease

Members (83):
- A2M, ABCA7, ABI3, ACE, ACHE, AMFR, APBB2, APOE, APP, ARC, ATP5F1A, BACE1, BAX, BCHE, BCL2, BDNF, BIN1, BLMH, CALM1, CASP3, CD2AP, CD33, CHRNA7, CHRNB2, CLU, CR1, CRH, CST3, CYP2D6, CYP46A1, DHCR24, DPYSL2, EIF2S1, ENO1, EPHA1, ESR1, F2, GAPDHS, GSK3B, HFE, HLA-DRB5, HMOX1, IDE, IGF1, IGF1R, IGF2, IGF2R, IL1B, INS, INSR
- LEP, MAOB, MAPT, MPO, MS4A4A, MTHFR, NCSTN, NOS3, NPY, PAXIP1, PCDH11X, PICALM, PLAU, PLCG2, PPARG, PRNP, PSEN1, PSEN2, PYY, RELN, SLC2A4, SLC30A4, SLC30A6, SOD2, SORL1, TF, TFAM, TNF, TPI1, TPP1, TREM2, VEGFA, VSNL1